Pathway figure: Targeting epithelial-mesenchymal transition signaling pathways with Dietary Phytocompounds and repurposed drug combinations for overcoming drug resistance in various cancers
Paper: Targeting epithelial-mesenchymal transition signaling pathways with Dietary Phytocompounds and repurposed drug combinations for overcoming drug resistance in various cancers. A.N.K.V. Sravani, et al. Heliyon. 2025 Feb 15;11(3). PMC11830326, F2
Possible Homo sapiens genes, matched automatically to the figure's text: SMAD2, SMAD4, CTNNB1, ZEB1, ZEB2

Caption: Regulatory molecules of EMT-mediated NOTCH, TGF-β, and WNT-βcatenin signaling pathways that are responsible for causing Drug resistance
